Ortholog: two-component system, OmpR family, response regulator protein GraR
KEGG ortholog K19078
Symbol: graR

Pathways
Cationic antimicrobial peptide (CAMP) resistance (map01503)
Two-component system (map02020)

Modules
Cationic antimicrobial peptide (CAMP) resistance, dltABCD operon (M00725)
Cationic antimicrobial peptide (CAMP) resistance, lysyl-phosphatidylglycerol (L-PG) synthase MprF (M00726)
Cationic antimicrobial peptide (CAMP) resistance, VraFG transporter (M00730)
